Organism: Homo sapiens
Source: miRTarBase
Content: experimentally tested microRNA to target interactions; genes are those of the organism named

Weak evidence from HITS-CLIP, PMID 19536157 (6):
C10orf105, CYP1B1, HOMER2, LCN10, MTF1, USF3

Weak evidence from HITS-CLIP, PMID 23313552 (2):
- KLF10 (KLF transcription factor 10)
- C5orf15 (chromosome 5 open reading frame 15)

Weak evidence from HITS-CLIP, PMID 23824327 (42):
TMEM250 RTTN NIFK RAB27A ISCA2 PYCR3 BRMS1L UBE2G2 BIVM RSKR ZNF419 PTPRJ ZNF554 PSMB2 MTO1 PGPEP1 PCNX2 ZNF285 TRMT10B GDE1 SPECC1 ACTR1A LEAP2 TRUB2 MBD1
FASTKD4 NFKBID CPE IMPA2 SLC35E1 KLF2 MTMR10 ZNF845 GATAD1 PLAAT3 CCDC142 ALDOA CALCOCO2 PXMP4 EMCN SLC35B4 SPTLC2

Weak evidence from HITS-CLIP, PMID 24906430 (2):
- DBT (dihydrolipoamide branched chain transacylase E2)
- PPY (pancreatic polypeptide)

Weak evidence from HITS-CLIP, PMID 27418678 (23):
- KDSR (3-ketodihydrosphingosine reductase)
- NUP205 (nucleoporin 205)
- NCF1 (neutrophil cytosolic factor 1)
- ISY1 (ISY1 spliceosome associated protein)
- YIPF4 (Yip1 domain family member 4)
- BTBD19 (BTB domain containing 19)
- NUP62 (nucleoporin 62)
- FADS1 (fatty acid desaturase 1)
- TTL (tubulin tyrosine ligase)
- GP2 (glycoprotein 2)
- LAX1 (lymphocyte transmembrane adaptor 1)
- SCIN (scinderin)
- PVR (PVR cell adhesion molecule)
- MOG (myelin oligodendrocyte glycoprotein)
- PIGX (phosphatidylinositol glycan anchor biosynthesis class X)
- SRCAP (Snf2 related CREBBP activator protein)
- DNAH9 (dynein axonemal heavy chain 9)
- GFPT1 (glutamine--fructose-6-phosphate transaminase 1)
- RND2 (Rho family GTPase 2)
- YAE1 (YAE1 maturation factor of ABCE1)
- LYRM4 (LYR motif containing 4)
- PIAS2 (protein inhibitor of activated STAT 2)
- MYO10 (myosin X)

Weak evidence from PAR-CLIP, PMID 20371350 (1):
SSBP4

Weak evidence from PAR-CLIP, PMID 21572407 (4):
PPIF, HNRNPA0, SATB2, ZNF410

Weak evidence from PAR-CLIP, PMID 22012620 (8):
- ABCF1 (ATP binding cassette subfamily F member 1)
- CD93 (CD93 molecule)
- FANCC (FA complementation group C)
- NUP35 (nucleoporin 35)
- PARVB (parvin beta)
- PAX7 (paired box 7)
- SEC14L5 (SEC14 like lipid binding 5)
- VXN (vexin)

Weak evidence from PAR-CLIP, PMID 22100165 (5):
TMEM50A, MIR9-1HG, SERAC1, STARD5, TLCD5

Weak evidence from PAR-CLIP, PMID 22291592 (1):
- RGS17 (regulator of G protein signaling 17)

Weak evidence from PAR-CLIP, PMID 23592263 (3):
VGLL4, H2AZ1, ISCA1

Weak evidence from PAR-CLIP, PMID 26701625 (7):
- ADGRL1 (adhesion G protein-coupled receptor L1)
- TMEM51 (transmembrane protein 51)
- ZNF787 (zinc finger protein 787)
- MRPL4 (mitochondrial ribosomal protein L4)
- PKMYT1 (protein kinase, membrane associated tyrosine/threonine 1)
- PIK3R1 (phosphoinositide-3-kinase regulatory subunit 1)
- NHERF1 (NHERF family PDZ scaffold protein 1)

Weak evidence from PAR-CLIP, PMID 27292025 (8):
- STX3 (syntaxin 3)
- MYBL2 (MYB proto-oncogene like 2)
- MSC (musculin)
- ACER2 (alkaline ceramidase 2)
- IBA57 (iron-sulfur cluster assembly factor IBA57)
- TMEM184B (transmembrane protein 184B)
- COQ7 (coenzyme Q7, hydroxylase)
- ZNF347 (zinc finger protein 347)

microRNA: hsa-miR-5007-5p
